RGCC (Homo sapiens): relations recorded in Comparative Toxicogenomics Database
Pathway Commons computed the links between genes from records about chemicals. Many just mean that two genes share a chemical or a treatment in the cited papers.

RGCC has its expression controlled by INS [PMID 28628672]; NOG [PMID 27188386].
RGCC is affected by (-)-epigallocatechin 3-gallate [PMID 22079256, 35701726]; 17beta-estradiol [PMID 17404688, 23019147]; 2,3,7,8-tetrachlorodibenzodioxine [PMID 20106945, 21632981, 32109520]; 3-isobutyl-1-methyl-7H-xanthine [PMID 28628672]; 5-aza-2'-deoxycytidine [PMID 23300844]; Arsenic [PMID 18414638, 32525701]; Arsenic Trioxide [PMID 20458559, 26705709]; CGP 52608 [PMID 28238834]; Copper [PMID 24690739]; Licochalcone B [PMID 33647349]; Lithium [PMID 21092101]; N(alpha)-methyl-L-tryptophan [PMID 31054353]; N-Nitrosopyrrolidine [PMID 32234424]; S-(1,2-dichlorovinyl)-L-cysteine [PMID 35811015]; Silver [PMID 26014281, 28959546]; Zinc deficiency [PMID 16979875]; aflatoxin B1 [PMID 20106945, 21632981]; all-trans-retinoic acid [PMID 33167477]; ampicillin [PMID 21632981]; azathioprine [PMID 22623647]; benzo[a]pyrene [PMID 20106945, 21632981, 21714911, 22316170, 27901495, 32234424]; beta-naphthoflavone [PMID 32858204]; bisphenol A [PMID 27685785, 28159858, 30248606, 30816183, 32145629, 35598803 and 1 more]; boron molecular entity [PMID 30684454]; butan-1-ol [PMID 29432896].
RGCC is affected by cadmium atom [PMID 21120746]; cadmium sulfate [PMID 18654764]; cholesterol [PMID 26296894]; cisplatin [PMID 23300844]; cobalt dichloride [PMID 18654764, 19320972, 19376846]; copper(II) sulfate [PMID 19549813]; cyclosporin A [PMID 20106945, 21632981, 22147139, 25562108, 27989131]; cylindrospermopsin [PMID 24921660]; deoxynivalenol [PMID 31863870]; dexamethasone [PMID 22733784, 25047013, 28628672, 34464682]; dioxygen [PMID 26516004]; disulfiram [PMID 24690739]; dorsomorphin [PMID 27188386]; doxorubicin [PMID 28940058]; enilconazole [PMID 32201337]; entinostat [PMID 27188386]; ethanol [PMID 29432896]; etoposide [PMID 29397400]; hydrogen peroxide [PMID 20044591]; indometacin [PMID 24737281, 28628672]; lead diacetate [PMID 22839698]; lead(0) [PMID 19921347]; lead(II) chloride [PMID 18654764]; lipopolysaccharide [PMID 35811015]; menadione [PMID 20044591].
RGCC is affected by methylisothiazolinone [PMID 31629900]; methylmercury chloride [PMID 28001369]; nickel atom [PMID 23195993]; paracetamol [PMID 21420995]; perfluorononanoic acid [PMID 32588087]; perfluorooctane-1-sulfonic acid [PMID 18692542, 25812627, 32588087, 33138996]; perfluorooctanoic acid [PMID 25812627]; phenobarbital [PMID 19159669]; phenylmercury acetate [PMID 26272509, 27188386]; phorbol 13-acetate 12-myristate [PMID 16979875]; pioglitazone [PMID 30031879]; potassium chromate [PMID 22079256]; progesterone [PMID 17404688, 21795739]; quercetin [PMID 21632981]; quinolin-8-ol [PMID 21632981]; resorcinol [PMID 22623647]; silicon dioxide [PMID 25895662]; sodium arsenite [PMID 29301061, 36209798]; sodium dodecyl sulfate [PMID 31734321]; triadimefon [PMID 26705709]; trichostatin A [PMID 24935251]; triclosan [PMID 30510588]; troglitazone [PMID 25572481, 28934090]; tungsten molecular entity [PMID 28666766]; tunicamycin [PMID 33545341].
RGCC is affected by valproic acid [PMID 23179753, 23527032, 24383497, 24935251, 25979313, 26272509 and 3 more]; zinc protoporphyrin [PMID 22839698].
RGCC is in a complex with RORA.